# adenosine-5'-diphospho-5'-[DNA] diphosphatase
EC 3.6.1.71
Class: Hydrolases > Acting on acid anhydrides > In phosphorus-containing anhydrides
Systematic name: adenosine-5'-diphospho-5'-[DNA] hydrolase (adenosine 5'-phosphate-forming)
Also called: aprataxin; 5'-App5'-DNA adenylate hydrolase; APTX (gene name); HNT3 (gene name)

Reaction:
(1) adenosine-5'-diphospho-5'-[DNA] + H2O = AMP + phospho-5'-[DNA]
(2) adenosine-5'-diphospho-5'-(ribonucleotide)-[DNA] + H2O = AMP + 5'-phospho-(ribonucleotide)-[DNA]

Substrates:
adenosine-5'-diphospho-5'-[DNA]; H2O; adenosine-5'-diphospho-5'-(ribonucleotide)-[DNA]

Products:
AMP; phospho-5'-[DNA]; 5'-phospho-(ribonucleotide)-[DNA]

Comment:
Aprataxin is a DNA-binding protein involved in different types of DNA break repair. The enzyme acts (among other activities) on abortive DNA ligation intermediates that contain an adenylate covalently linked to the 5'-phosphate DNA terminus. It also acts when the adenylate is covalently linked to the 5'-phosphate of a ribonucleotide linked to a DNA strand, which is the result of abortive ligase activty on products of EC 3.1.26.4, ribonuclease H, an enzyme that cleaves RNA-DNA hybrids on the 5' side of the ribonucleotide found in the 5'-RNA-DNA-3' junction. Aprataxin binds the adenylate group to a histidine residue within the active site, followed by its hydrolysis from the nucleic acid and eventual release, leaving a 5'-phosphate terminus that can be efficiently rejoined. The enzyme also possesses the activities of EC 3.6.1.70, guanosine-5'-diphospho-5'-[DNA] diphosphatase, and EC 3.6.1.72, DNA-3'-diphospho-5'-guanosine diphosphatase.

Orthologs:
aprataxin (APTX, K10863): human APTX; budding yeast HNT3; Arabidopsis APTX

History:
EC 3.6.1.71 created 2017 as EC 3.1.11.7, transferred 2019 to EC 3.6.1.71

References:
Ahel I et al. The neurodegenerative disease protein aprataxin resolves abortive DNA ligation intermediates. Nature 443:713-6 (2006) PMID:16964241
Tumbale P et al. Aprataxin resolves adenylated RNA-DNA junctions to maintain genome integrity. Nature 506:111-5 (2014) PMID:24362567
